NEIL1 (Homo sapiens): relations recorded in Comparative Toxicogenomics Database
Pathway Commons computed the links between genes from records about chemicals. Many just mean that two genes share a chemical or a treatment in the cited papers.

NEIL1 controls consumption of 2,6-diamino-5-formamido-4-hydroxypyrimidine [PMID 17389588, 20067321]; 4,6-diamino-5-formamidopyrimidine [PMID 17389588].
NEIL1 has its expression controlled by NOG [PMID 27188386].
NEIL1 has its state changed by ATOX1 [PMID 20622253, 32278528]; ATP7A [PMID 11350187, 14985339, 15467011, 15923132, 20622253, 21336677 and 5 more]; ATP7B [PMID 16549536, 20622253, 24368744, 24522273, 32278528]; B2M [PMID 16841247, 20622253]; CLDN3 [PMID 20622253, 23053666]; CLDN4 [PMID 20622253, 23053666]; CP [PMID 20622253, 20801540]; FTH1 [PMID 20622253]; FTL [PMID 16822677, 20622253]; FTMT [PMID 20622253, 21616139]; FXN [PMID 16120311, 20622253]; HAMP [PMID 16460831, 16648237, 20622253]; HFE [PMID 10085150, 12393473, 16823846, 16841247, 16877869, 17047092 and 3 more]; HMOX1 [PMID 15602829, 19136476, 20622253]; MT2A [PMID 20622253, 21328412]; MTHFR [PMID 20622253, 24583748]; NGB [PMID 19154338, 20622253]; SCO1 [PMID 20622253, 21563821]; SCO2 [PMID 20622253, 21563821, 23345593]; SELENBP1 [PMID 20622253, 23720494]; SLC11A2 [PMID 12220667, 12388109, 16039939, 16841247, 20622253, 22666436 and 2 more]; SLC31A1 [PMID 20622253, 25594011, 32278528]; SLC31A2 [PMID 20622253, 24522273]; SLC39A8 [PMID 20622253, 22898811]; SMIM1 [PMID 20622253, 23720494].
NEIL1 has its state changed by SOD1 [PMID 16272461, 20622253]; SOD2 [PMID 18760346, 20622253]; TF [PMID 2308257, 8782865, 11335103, 16988841, 20622253]; TFRC [PMID 17091493, 17101452, 20622253, 24964743, 34648132]; TMPRSS6 [PMID 19820698, 19820699, 20622253]; TNF [PMID 16793930, 20622253].
NEIL1 is affected by 2-palmitoylglycerol [PMID 37199045]; Arsenic [PMID 25304211]; CGP 52608 [PMID 28238834]; Copper; FREE Fe; Iron; N(alpha)-methyl-L-tryptophan [PMID 31054353]; TCEP [PMID 20622253]; aristolochic acid A [PMID 33212167]; benzo[a]pyrene [PMID 27694624, 27901495]; benzo[a]pyrene diol epoxide I [PMID 27694624]; cisplatin [PMID 27392435]; curcumin [PMID 20622253]; dorsomorphin [PMID 27188386]; doxorubicin [PMID 29803840]; ethylenediaminetetraacetic acid [PMID 20622253]; gallic acid [PMID 34408198]; hydrogen peroxide [PMID 20622253]; nickel atom [PMID 25583101]; sodium arsenite [PMID 28589171]; sulforaphane [PMID 31838189]; tris(2-butoxyethyl) phosphate [PMID 29024780]; valproic acid [PMID 29154799]; vorinostat [PMID 26272509, 27188386].
NEIL1 is in a complex with FEN1; POLB [PMID 15260972]; RORA.